Organism: Homo sapiens
Source: MitoCarta3.0 (Rath et al. 2021, PMID:33174596)

Members (8):
- ACAA2 (acetyl-CoA acyltransferase 2): (matrix)
- ACAT1 (acetyl-CoA acetyltransferase 1): (matrix)
- BDH1 (3-hydroxybutyrate dehydrogenase 1): (inner membrane)
- HADHB (hydroxyacyl-CoA dehydrogenase trifunctional multienzyme complex subunit beta): (inner membrane)
- HMGCL (3-hydroxy-3-methylglutaryl-CoA lyase): (matrix)
- HMGCS2 (3-hydroxy-3-methylglutaryl-CoA synthase 2): (matrix)
- OXCT1 (3-oxoacid CoA-transferase 1): (matrix)
- OXCT2 (3-oxoacid CoA-transferase 2): (matrix)

Mitochondrial pathway: Ketone metabolism
Parent terms: is a Carbohydrate metabolism
